A KEGG ortholog group

[Pathways]
  MAPK signaling pathway (map04010)
  Toll-like receptor signaling pathway (map04620)
  T cell receptor signaling pathway (map04660)
  TNF signaling pathway (map04668)

[Functional classification]
  KEGG Orthology (KO) > Brite Hierarchies > Protein families: metabolism > Protein kinases
  Enzymes > 2. Transferases > 2.7  Transferring phosphorus-containing groups > 2.7.11  Protein-serine/threonine kinases > 2.7.11.25  mitogen-activated protein kinase kinase kinase
  Protein kinases > Serine/threonine kinases: STE group > Other

This ortholog is mitogen-activated protein kinase kinase kinase 8.
KEGG ortholog K04415
Symbol: MAP3K8, COT
EC: 2.7.11.25

[Genes in model organisms]
  Homo sapiens (human): MAP3K8
  Mus musculus (house mouse): Map3k8
  Rattus norvegicus (rat): Map3k8
  Danio rerio (zebrafish): map3k8

[Cross-references]
  GO: 0004709

[References]
  Patriotis C et al. Tumor progression locus 2 (Tpl-2) encodes a protein kinase involved in the progression of rodent T-cell lymphomas and in T-cell activation. Proc Natl Acad Sci U S A 90:2251-5 (1993) PMID:7681591
  Craig EA et al. MAP3Ks as central regulators of cell fate during development. Dev Dyn 237:3102-14 (2008) doi:10.1002/dvdy.21750
